Pyridoxal 5'-phosphate salvage in Nostoc sp. (strain PCC 7120 / SAG 25.82 / UTEX 2576)

Class: Cofactor metabolism

Sub-pathway: pyridoxal 5'-phosphate from pyridoxamine 5'-phosphate
Step 1 of 1: Pyridoxine/pyridoxamine 5'-phosphate oxidase, gene pdxH (all1248), UniProt Q8YXG5, EC 1.4.3.5
  pyridoxamine 5'-phosphate + O2 + H2O = pyridoxal 5'-phosphate + H2O2 + NH4(+) [RHEA:15817]
  pyridoxine 5'-phosphate + O2 = pyridoxal 5'-phosphate + H2O2 [RHEA:15149]
  Cofactors: FMN
  Function: Catalyzes the oxidation of either pyridoxine 5'-phosphate (PNP) or pyridoxamine 5'-phosphate (PMP) into pyridoxal 5'-phosphate (PLP).
  Evidence for the pathway: by sequence model

Sub-pathway: pyridoxal 5'-phosphate from pyridoxine 5'-phosphate
Step 1 of 1: Pyridoxine/pyridoxamine 5'-phosphate oxidase, gene pdxH (all1248), UniProt Q8YXG5, EC 1.4.3.5
  pyridoxamine 5'-phosphate + O2 + H2O = pyridoxal 5'-phosphate + H2O2 + NH4(+) [RHEA:15817]
  pyridoxine 5'-phosphate + O2 = pyridoxal 5'-phosphate + H2O2 [RHEA:15149]
  Cofactors: FMN
  Evidence for the pathway: by sequence model
